Delta(12) acyl-lipid conjugase (11E,13E-forming)
Rhea reaction RHEA:46372

Enzyme classification: EC 1.14.19.33, Delta(12) acyl-lipid conjugase (11E,13E-forming)
Equation: (9Z,12Z,15Z)-octadecatrienoyl-containing glycerolipid + 2 Fe(II)-[cytochrome b5] + O2 + 2 H(+) = a (9Z,11E,13E,15Z)-octadecatetraenoyl-containing glycerolipid + 2 Fe(III)-[cytochrome b5] + 2 H2O
Participants:
- (9Z,12Z,15Z)-octadecatrienoyl-containing glycerolipid [α-linolenoyl-containing glycerolipid]: CHEBI:90078; formula C18H29OR, charge 0; SMILES *C(=O)CCCCCCC/C=C\C/C=C\C/C=C\CC
- O2 [dioxygen]: CHEBI:15379; formula O2, charge 0; SMILES O=O
- 2 x Fe(II)-[cytochrome b5]: GENERIC:10438; reactive part Fe(2+) (CHEBI:29033)
- 2 x H(+) [hydron]: CHEBI:15378; formula H, charge 1; SMILES [H+]
- a (9Z,11E,13E,15Z)-octadecatetraenoyl-containing glycerolipid [(9Z,11E,13E,15Z)-octadecatetraenoyl-containing glycerolipid]: CHEBI:88251; formula C18H27OR, charge 0; SMILES *C(=O)CCCCCCC/C=C\C=C\C=C\C=C/CC
- 2 x Fe(III)-[cytochrome b5]: GENERIC:10439; reactive part Fe(3+) (CHEBI:29034)
- 2 x H2O [water]: CHEBI:15377; formula H2O, charge 0; SMILES O
Reaction SMILES (left to right): *C(=O)CCCCCCC/C=C\C/C=C\C/C=C\CC.[Fe+2].[Fe+2].O=O.[H+].[H+]>>*C(=O)CCCCCCC/C=C\C=C\C=C\C=C/CC.[Fe+3].[Fe+3].[H]O[H].[H]O[H]
Status: approved, chemically balanced.
Cross-references: MetaCyc RXN-16159

Enzymes curated in Swiss-Prot (3 proteins, 3 organisms):
- Impatiens balsamina (Balsam): FADX, Delta(12) acyl-lipid conjugase (11E,13E-forming) (Q9SP62; experimental; PMID:10536026)
- Momordica charantia (Bitter gourd) (Balsam pear): FADX, Delta(12) acyl-lipid conjugase (11E,13E-forming) (Q9SP61; experimental; PMID:10536026)
- Vernicia fordii (Tung oil tree) (Aleurites fordii): Bifunctional desaturase/conjugase FADX (Q8GZC2; experimental; PMID:12481086)

Literature: PMID:10536026, PMID:12481086
